Organism: Homo sapiens

Complexes listed under this subunit:
- HT_DM_Cluster256: [this subunit], AP3B2, SEC62 [Compleat; PMID 22036573]
- Agap11-AP3 complex: AGAP5, [this subunit], AP3M2, AP3S2, AP3B2, AGAP9, AGAP6, ARPIN, AP3S1, AGAP3, AGAP4, AGAP1, AP3M1 [Compleat; PMID 12967569]

Subunit: AP3B1